yybP-ykoY regulon
Clostridium bolteae ATCC BAA-613, RegPrecise 3

Regulator family: RF00080
Regulog: yybP-ykoY - Clostridiaceae
Regulator type: RNA regulatory element
Size: 4 genes in 3 operons
Method: comparative genomics reconstruction; positions are relative to the first gene's start codon

Regulated operons:
- COG1971. Element: AGCAAGTGATAAGGG... at -186 (score 49.7). Genes: COG1971 (CLOBOL_03265): Putative membrane protein, COG1971.
- CLOBOL_01900-CPF_0680. Element: CAGTTCCAATAAAAG... at -214 (score 43.1). Genes: CLOBOL_01900: hypothetical protein; CPF_0680 (CLOBOL_01899): conserved hypothetical protein.
- atcL. Element: GGAACAGCTCGAAAG... at -268 (score 33.8). Genes: atcL (CLOBOL_04443): Calcium-transporting ATPase (EC 3.6.3.8).
